MNXR133516: phosphoenolpyruvate carboxykinase (GTP)

Reaction: ITP (MNXM1103428) + compound 0214545 (MNXM164225) = IDP (MNXM1104559) + CO2 (MNXM13) + (Z)-3-Fluoro-phosphoenolpyruvate (MNXM162880)
Not balanced or not checked.
Compounds:
- ITP (MNXM1103428; chebi:61402), C10H11N4O14P3, charge -4, SMILES O=C1NC=NC2=C1N=CN2[C@@H]1O[C@H](COP(=O)([O-])OP(=O)([O-])OP(=O)([O-])[O-])[C@@H](O)[C@H]1O
- compound 0214545 (MNXM164225; envipathM:650babc9-9d68-4b73-9332-11972ca26f7b/compound/2915b5cb-a602-4631-9be2-36b48694ae7f), C4HFO5, charge -2, SMILES O=C([O-])C(=O)C(F)C(=O)[O-]
- IDP (MNXM1104559; chebi:58280), C10H11N4O11P2, charge -3, SMILES O=C1NC=NC2=C1N=CN2[C@@H]1O[C@H](COP(=O)([O-])OP(=O)([O-])[O-])[C@@H](O)[C@H]1O
- CO2 (MNXM13; chebi:16526), CO2, charge 0, SMILES O=C=O
- (Z)-3-Fluoro-phosphoenolpyruvate (MNXM162880; sabiorkM:21237)
EC numbers: 4.1.1.32 (phosphoenolpyruvate carboxykinase (GTP))

The same reaction in each source database:
- SABIO-RK 7846: CO2 + IDP + (Z)-3-Fluoro-phosphoenolpyruvate = ITP + 3-Fluorooxaloacetate
